Type: peptide

Targets:
1. PTH1 receptor [PTH1R] (agonist, full agonist; pKd 8.0; human; PMID 9360953)
2. PTH2 receptor [PTH2R] (agonist, full agonist; pKd 8.1; human; PMID 9360953)

Ligand: [125I][Nle8,21,Tyr34]PTH-(1-34)-NH2 (rat)